Proton/oligopeptide cotransporters

Organism: Homo sapiens
Source: Reactome R-HSA-427975

Parent pathway: SLC-mediated transport of oligopeptides

The human SLC15 gene family encode four proton-coupled oligopeptide transporters; PEPT1 (SLC15A1), PEPT2 (SLC15A2), PHT2 (SLC15A3) and PHT1 (SLC15A4). These cotransporters are part of the Proton-coupled Oligopeptide Transporter (POT) superfamily (also called Peptide Transporter (PTR) family) (Daniel H and Kottra G, 2004).
References, PMID: 12905028

Steps (the source gives no order):

Step 1. Proton-coupled histidine and di-peptide cotransport
A bioinformatics approach identified two further human transporters, PHT1 and PHT2 (Botka CW et al, 2000). These two transporters may be located on the lysosomal membrane for the proton-coupled export of histidine and di-peptides from lysosomal protein degradation.
Reaction: H+ [lysosomal lumen] + Histidine/di-peptides [lysosomal lumen] → Histidine/di-peptides [cytosol] + H+ [cytosol]
Enzyme or catalyst: PHT cotransporters [lysosomal membrane], peptide:proton symporter activity
Where:
  Histidine/di-peptides = any of L-His, dipeptide zwitterion
  L-His = L-histidine zwitterion
  PHT cotransporters = any of SLC15A4, SLC15A3
References, PMID: 11741232

Step 2. SLC25A1 transports di-/tri-peptides and peptide-like drugs
SLC15A1 imports di-, tri-peptides and some peptide-like substances across the apical membrane of intestinal (duodenum, jejunum and ileum), kidney and bile duct epithelial cells, as well as into lysosomes. As a proton is cotransported, the process depends on membrane potential. SLC15A1 is a member of the proton-coupled oligopeptide transporter family (SLC15) (Liang R et al, 1995; Saito H et al, 1997; Knutter et al., 2008; reviewed in Daniel & Kottra, 2004; Smith et al., 2013). For a general discussion of diffusion of lipophilic drugs through the apical membrane's phospholipid bilayer see Kell & Oliver, 2014.
Reaction: Di-peptides/tri-peptides [extracellular region] + H+ [extracellular region] → Di-peptides/tri-peptides [cytosol] + H+ [cytosol]
Enzyme or catalyst: SLC15A1 [plasma membrane], peptide:proton symporter activity
Where:
  Di-peptides/tri-peptides = any of dipeptide zwitterion, tripeptide, ramipril
  ramipril = ramipril [Guide to Pharmacology:6339]
References, PMID: 12905028, 25400580, 9299407, 23506874, 7896779, 18713951

Genes (3): SLC15A1, SLC15A3, SLC15A4